Organism: not recorded

Reactions catalysed
Adenosine triphosphate + Riboflavin => Adenosine diphosphate + Flavin Mononucleotide

Enzyme or complex: Riboflavin kinase (RFK protein, RFK, UniProt Q3SZP4)